Text mining of the figure suggests these Homo sapiens genes: IL18, NLRP3, GSDMD, HMGB1, CYLD, TRAF2, TRAF3, RIPK1, RIPK3

Caption: Cell death signaling mechanism by DNA virus infection: Mechanisms responsible for apoptosis, necroptosis, and pyroptosis, caused by RNA viral infections. Intrinsic apoptotic pathway mediates its signaling through NADPH oxidase (nicotinamide adenine dinucleotide phosphate oxidase), reactive oxygen species (ROS), caspases-3/8/9, Bcl-2-family protein truncated BID (tBID) promotes mitochondrial outer membrane permeabilization (MOMP) in apoptosis. In pyroptosis, inflammasome complex contains NLR family pyrin domain-containing 3 (NLRP3), apoptosis-associated speck-like protein containing a CARD (ASC), interleukin 1β (IL-1β), interleukin 18 (IL-18), gasdermin family (GSDMD). In necroptosis, inflammatory cytokines activate their signal through tumor necrosis factor (TNF), tumor necrosis factor receptor (TNFR), TNFR-1 associated death domain protein (TRADD), TNF receptor-associated factor 2 (TRAF2), receptor-interacting serine/threonine-protein kinase 1 (RIPK1), receptor-interacting serine/threonine-protein kinase 3 (RIPK3), phosphorylated mixed lineage kinase domain-like (p-MLKL), high mobility group box protein 1 (HMGB1), adenosine triphosphate (ATP), damage-associated molecular patterns (DAMPS), pathogen-associated molecular patterns (PAMPS), hepatitis C virus (HCV), Epstein–Barr virus (EBV), adenovirus, herpes simplex virus 1 (HSV-1), polyoma virus.
Paper: Revisiting Regulated Cell Death Responses in Viral Infections. Devasahayam Arokia Balaya Rex, et al. Int J Mol Sci. 2022 Jul;23(13):7023. PMC9266763, F2
Pathway figure: Revisiting Regulated Cell Death Responses in Viral Infections
